Reaction: a C21-steroid + Reduced flavin + O2 = a 21-hydroxy-C21-steroid + Flavin + H2O
Not balanced or not checked.
Compounds:
- a C21-steroid (MNXM726052; metacycM:C21-Steroids), C21H33O*, charge 0, SMILES [*]C1CCC2(C)C(CCC3C2CCC2(C)C(C(C)=O)CCC32)C1
- Reduced flavin (MNXM728242; seedM:cpd21035), C12H11N4O2*, charge 0, SMILES [*]N1C2=CC(C)=C(C)C=C2NC2C(=O)NC(=O)N=C21
- O2 (MNXM735438; chebi:15379), O2, charge 0, SMILES O=O
- a 21-hydroxy-C21-steroid (MNXM726284; metacycM:21-Hydroxysteroids), C21H33O2*, charge 0, SMILES [*]C1CCC2(C)C(CCC3C2CCC2(C)C(C(=O)CO)CCC32)C1
- Flavin (MNXM729101; seedM:cpd11630), C12H9N4O2*, charge 0, SMILES [*]N1C2=CC(C)=C(C)C=C2N=C2C(=O)NC(=O)N=C21
- H2O (WATER; mnx:WATER), H2O, charge 0, SMILES [H]O[H]

The same reaction in each source database:
- ModelSEED: O2 + Reduced flavin + C21-Steroids = H2O + H+ + Flavin + 21-Hydroxysteroids

Names: steroid 21-monooxygenase
EC numbers: 1.14.14.16 (steroid 21-monooxygenase)
Source identifiers: ModelSEED rxn43868
MetaNetX MNXR185411
